MNXR175704: 5-hydroxyadamantan-2-one monooxygenase

Reaction: NADH (MNXM10) + idramantone (MNXM11853) + H(+) (MNXM1) + O2 (MNXM735438) = NAD(+) (MNXM8) + 1-hydroxy-4-oxahomoadamantan-5-one (MNXM9614) + H2O (WATER)
Mass and charge balanced.
Compounds:
- NADH (MNXM10; chebi:57945), C21H27N7O14P2, charge -2, SMILES NC(=O)C1=CN([C@@H]2O[C@H](COP(=O)([O-])OP(=O)([O-])OC[C@H]3O[C@@H](N4C=NC5=C4N=CN=C5N)[C@H](O)[C@@H]3O)[C@@H](O)[C@H]2O)C=CC1
- idramantone (MNXM11853; chebi:48581), C10H14O2, charge 0, SMILES O=C1C2CC3CC1CC(O)(C3)C2
- H(+) (MNXM1; mnx:PROTON), H, charge 1, SMILES [H+]
- O2 (MNXM735438; chebi:15379), O2, charge 0, SMILES O=O
- NAD(+) (MNXM8; chebi:57540), C21H26N7O14P2, charge -1, SMILES NC(=O)C1=CC=C[N+]([C@@H]2O[C@H](COP(=O)([O-])OP(=O)([O-])OC[C@H]3O[C@@H](N4C=NC5=C4N=CN=C5N)[C@H](O)[C@@H]3O)[C@@H](O)[C@H]2O)=C1
- 1-hydroxy-4-oxahomoadamantan-5-one (MNXM9614; chebi:19051), C10H14O3, charge 0, SMILES O=C1OC2CC3CC1CC(O)(C3)C2
- H2O (WATER; mnx:WATER), H2O, charge 0, SMILES [H]O[H]
EC numbers: 1.14.13.-

The same reaction in each source database:
- ModelSEED rxn20721 (5-hydroxyadamantan-2-one monooxygenase; R422-RXN.c): NADH + O2 + H+ + 5-hydroxyadamantan-2-one = H2O + NAD + 1-hydroxy-4-oxahomoadamantan-5-one
